A drug group

## Class
- Blood modifier agent
- DG01950  Antithrombotic agent
- DG01708  Coumarin anticoagulant

The drug group described above: Warfarin and analog
KEGG drug group DG01760

## Members
- Warfarin
- D08682  Warfarin (INN)
- D00564  Warfarin sodium (USP)  <US>
- D01280  Warfarin potassium (JP19)  <JP>
- Tecarfarin
- D09676  Tecarfarin (USAN/INN)
- D09677  Tecarfarin sodium (USAN)
